Ligand: SAR407899
Type: synthetic organic

Targets:
1. Rho associated coiled-coil containing protein kinase 1 [ROCK1] (inhibitor, inhibition; pIC50 6.6; human; PMID 19597037)
2. Rho associated coiled-coil containing protein kinase 2 [ROCK2] (inhibitor, inhibition; pIC50 7.0; human; PMID 19597037)
3. Rho associated coiled-coil containing protein kinase 2 [Rock2] (inhibitor, inhibition; pKi 7.4; rat; PMID 19597037)
4. Rho associated coiled-coil containing protein kinase 2 [ROCK2] (inhibitor, inhibition; pKi 7.4; human; PMID 19597037)